Conjugated Fatty Acid Biosynthesis (MetaCyc pathway class)

ModelSEED biochemistry holds 12 reactions in this class.

Broader classes: Polyunsaturated Fatty Acid Biosynthesis; Unsaturated Fatty Acid Biosynthesis; Fatty Acid Biosynthesis; Fatty Acid and Lipid Biosynthesis

Pathways whose reactions all fall in this class (4):
- α-eleostearate biosynthesis (2 reactions)
- calendate biosynthesis (2 reactions)
- dimorphecolate biosynthesis (6 reactions)
- punicate biosynthesis (2 reactions)